A KEGG ortholog group

[Reactions catalysed]
* (2E)-7-Carboxy-4-methyl-5-oxohept-2-enoyl-CoA + H2O <=> 7-Carboxy-3-hydroxy-4-methyl-5-oxoheptanoyl-CoA (R13485)

[Pathways]
* Steroid degradation (map00984)
* Microbial metabolism in diverse environments (map01120)

This ortholog is enoyl-CoA hydratase.
KEGG ortholog K28232
Symbol: scdN
EC: 4.2.1.-

[Genes in model organisms]
* Mycobacterium tuberculosis H37Rv: echA13

[Cross-references]
* COG: COG1024

[References]
* Horinouchi M et al. Gene encoding the hydrolase for the product of the meta-cleavage reaction in testosterone degradation by Comamonas testosteroni. Appl Environ Microbiol 69:2139-52 (2003) PMID:12676694
* Horinouchi M and Hayashi T. Identification of the Coenzyme A (CoA) Ester Intermediates and Genes Involved in  the Cleavage and Degradation of the Steroidal C-Ring by Comamonas testosteroni  TA441. Appl Environ Microbiol 87:e0110221 (2021) doi:10.1128/AEM.01102-21
